USB1 (chromosome 16 open reading frame 57)
Signalling relations curated in SPIKE. Organism: Homo sapiens.

Interacts with: SMAD4 (Y2H) [PMID 15231748]